Ire1 serine/threonine-protein kinase/endoribonuclease complex
Organism: Saccharomyces cerevisiae S288C
Complex Portal accession: CPX-2147
Also called: Ire1 oligomer; Serine/threonine-protein kinase/endoribonuclease IRE1
Assembly: Homodimer

Endoplasmic reticulum localized, type-I transmembrane homodimer which forms in response to the accumulation of unfolded protein in the ER and evokes the unfolded protein response (UPR) by splicing the mRNA encoding master transcriptional regulator of the UPR, HAC1 (P41546). IRE1 cleaves a single phosphodiester bond in each of two RNA hairpins (with non-specific base paired stems and loops of consensus sequence CNCNNGN, where N is any base) to remove an intervening intron from the target transcript. IRE1 auto-activates via transphosphorylation following binding of unfolded proteins to its N-termini.

Properties: Dimerization promotes the juxtapositioning of two cytoplasmic kinase domains in a face to face manner that facilitates trans-autophosphorylation on regulatory sites within the activation segment. Phosphorylation enables nucleotide binding which in turn enables a back-to-back dimer configuration, generating a large catalytic surface that is fully competent for ribonuclease function.

Gene Ontology: endoplasmic reticulum membrane (GO:0005789); Ire1 complex (GO:1990332); endoribonuclease activity (GO:0004521); protein serine/threonine kinase activity (GO:0004674); ATP binding (GO:0005524); IRE1-mediated unfolded protein response (GO:0036498); unfolded protein binding (GO:0051082)

Components:
IRE1 (Serine/threonine-protein kinase/endoribonuclease IRE1, UniProt P32361), 2 copies

EC: 2.7.11.1, 3.1.26
Rhea reactions: RHEA:17989, RHEA:46608
PDB structures: 2RIO, 3SDM, 3SDJ, 3lj2, 3LJ1, 3LJ0, 3FBV
Evidence: physical interaction evidence used in manual assertion (ECO:0000353); intact:EBI-1633604
References: PMID 19079236